microRNA: hsa-miR-3064-5p
Species: Homo sapiens
Database: miRTarBase
Content: experimentally tested microRNA to target interactions; genes are those of the organism named

Repressed targets with strong evidence (2):
- MALAT1 (metastasis associated lung adenocarcinoma transcript 1): Luciferase reporter assay, Immunoprecipitaion (IP), qRT-PCR, In situ hybridization; PMID 34012919
- TERT (telomerase reverse transcriptase): Luciferase reporter assay, qRT-PCR (site NNUGGCCACCCGCCCACAGCCAGG); PMID 28291810

Weak evidence from HITS-CLIP, PMID 19536157 (9):
- ZNF24 (zinc finger protein 24)
- PPP1R26 (protein phosphatase 1 regulatory subunit 26)
- NLRC5 (NLR family CARD domain containing 5)
- ZNF85 (zinc finger protein 85)
- RRM2 (ribonucleotide reductase regulatory subunit M2)
- BACE2 (beta-secretase 2)
- ZNF598 (zinc finger protein 598, E3 ubiquitin ligase)
- TMEM184A (transmembrane protein 184A)
- PDE1B (phosphodiesterase 1B)

Weak evidence from HITS-CLIP, PMID 21572407 (2):
- RRP7A (ribosomal RNA processing 7 homolog A)
- ORAI2 (ORAI calcium release-activated calcium modulator 2)

Weak evidence from HITS-CLIP, PMID 23313552 (9):
- SERPINH1 (serpin family H member 1)
- HNRNPA1L2 (heterogeneous nuclear ribonucleoprotein A1 like 2)
- NAA40 (N-alpha-acetyltransferase 40, NatD catalytic subunit)
- ADAM17 (ADAM metallopeptidase domain 17)
- B4GALT1 (beta-1,4-galactosyltransferase 1)
- ARSK (arylsulfatase family member K)
- HNRNPA1 (heterogeneous nuclear ribonucleoprotein A1)
- ALDH6A1 (aldehyde dehydrogenase 6 family member A1)
- ZNF33A (zinc finger protein 33A)

Weak evidence from HITS-CLIP, PMID 23824327 (19):
PIWIL1, FBXO31, SRRM4, IBA57, C10orf67, DNPEP, SERPINC1, ZNF419, PPP1R3D, ZNF429, ZNF610, ARHGEF39, INMT, TRMT10B, MAGEB4, FBXL16, PLIN3, PACS2, FBXL2

Weak evidence from HITS-CLIP, PMID 27418678 (3):
OSTM1, CERS4, GARIN1A

Weak evidence from PAR-CLIP, PMID 20371350 (1):
- CLSPN (claspin)

Weak evidence from PAR-CLIP, PMID 21572407 (2):
CRAMP1 RNF2

Weak evidence from PAR-CLIP, PMID 22012620 (5):
SIX4 SLC1A7 NAT10 NONO ZNF468

Weak evidence from PAR-CLIP, PMID 22100165 (1):
- FNBP1 (formin binding protein 1)

Weak evidence from PAR-CLIP, PMID 23446348 (11):
DNAJB9, LSM11, MRPL17, NDUFV3, NTMT1, NWD1, SLC35F6, TCF23, TMEM59, TRAM2, ZNF277

Weak evidence from PAR-CLIP, PMID 23592263 (2):
- AAR2 (AAR2 splicing factor)
- PODXL (podocalyxin like)

Weak evidence from PAR-CLIP, PMID 24398324 (3):
- MAPK8IP3 (mitogen-activated protein kinase 8 interacting protein 3)
- SLC2A1 (solute carrier family 2 member 1)
- TXNIP (thioredoxin interacting protein)

Weak evidence from PAR-CLIP, PMID 26701625 (11):
- ARHGDIA (Rho GDP dissociation inhibitor alpha)
- ATG2A (autophagy related 2A)
- CAPN15 (calpain 15)
- CBX8 (chromobox 8)
- CENPO (centromere protein O)
- NFIX (nuclear factor I X)
- PABPN1 (poly(A) binding protein nuclear 1)
- RMND5A (required for meiotic nuclear division 5 homolog A)
- SDHAF2 (succinate dehydrogenase complex assembly factor 2)
- SEPHS1 (selenophosphate synthetase 1)
- SH3BGRL3 (SH3 domain binding glutamate rich protein like 3)

Weak evidence from PAR-CLIP, PMID 27292025 (2):
- NAA10 (N-alpha-acetyltransferase 10, NatA catalytic subunit)
- NEURL1 (neuralized E3 ubiquitin protein ligase 1)
